# stereocilin
KEGG ortholog K24636
Symbol: STRC

Diseases:
- Deafness, autosomal recessive (H00605)
- Deafness-infertility syndrome (H02435)

Functional classification:
- KEGG Orthology (KO) > Brite Hierarchies > Protein families: signaling and cellular processes > Cilium and associated proteins
- Cilium and associated proteins > Other cilia and associated proteins > Stereociliary proteins

Genes in model organisms:
- Homo sapiens (human): STRC
- Mus musculus (house mouse): Strc
- Rattus norvegicus (rat): Strc
- Danio rerio (zebrafish): LOC100004499, strc1

References:
- Verpy E et al. Stereocilin connects outer hair cell stereocilia to one another and to the tectorial membrane. J Comp Neurol 519:194-210 (2011) doi:10.1002/cne.22509
- Verpy E et al. Mutations in a new gene encoding a protein of the hair bundle cause non-syndromic deafness at the DFNB16 locus. Nat Genet 29:345-9 (2001) doi:10.1038/ng726
